Organism: Homo sapiens

Receptors in cell-cell communication lists:
- AR (Androgen receptor): listed by OmniPath ligrecextra

Ligand: HSD17B12
Protein name: Very-long-chain 3-oxoacyl-CoA reductase